Curated chemical-gene interactions, Comparative Toxicogenomics Database
Organism: Mus musculus

Interactions in context:
- ABCG2 protein affects the transport of the compound (PMID 18322075)
- [CYP1A1 protein results in increased hydroxylation of 2-amino-1-methyl-6-phenylimidazo(4,5-b)pyridine] which results in increased chemical synthesis of the compound (PMID 17052995)
- [CYP1A2 protein results in increased hydroxylation of 2-amino-1-methyl-6-phenylimidazo(4,5-b)pyridine] which results in increased chemical synthesis of the compound (PMID 16167840)
- SULT1A1 protein results in increased sulfation of the compound (PMID 11181495)

Compound: 2-amino-1-methyl-6-(4-hydroxyphenyl)imidazo(4,5-b)pyridine (MeSH C077584)
